benzoyl-β-D-glucopyranose biosynthesis

Organism: Arabidopsis thaliana
Source: AraCyc PMN 17

Identifier: PWY-7468
Pathway class: Phenylpropanoid Derivative Biosynthesis
References: PMID 16995908, 22639586, 21876149, 21443624, 20835386, 10536024, 15148404, 20040536, 23532069, 23258535

Summary:
Supporting evidence for this pathway in Arabidopsis thaliana col: Enzyme(s) that catalyzes one or more of the key reactions in this pathway were predicted in Arabidopsis thaliana col. Summary from MetaCyc: Avenacins are triterpene glucosides which act as phytoalexins and allelopathic agents conferring resistance against soil-borne pathogens and influencing the development of close neighbors [PMID 10536024, 16995908]. The occurrence of the phytoalexic avenacins appears to be restricted to the genus Avena which is an expression of a highly specialized defense biochemistry. In general, triterpenes are valued compounds with a wide range of commercial applications and because of that in the focus of metabolic engineering. One of the major goals is to re-introduce lost traits of resistance into cultivated crops [PMID 22639586]. As a general rule genes in plant biochemical pathways, unlike bacterial biochemical pathways, have been regarded as unlinked. However, the avenacin biosynthesis appears to be carried out by an avenacin biosynthetic gene cluster which implies a high degree of coordination regarding avenacin synthesis, transport and sequestration, all of which must be precisely orchestrated in time and space between different cell organelles and compartments [PMID 21876149, 15148404, 21443624, 20040536]. The formation of benzoyl-β-D-glucopyranose (this pathway) as acyl-donor is critical for the biosynthesis of avenacin A-2 (see avenacin A-2 biosynthesis) and the other benzoate acylated avenacin, i.e. avenacin B-2. It has been demonstrated that the C-21 acylation of the avenacin skeleton is pivotal for the biological activity of this antimicrobial agent [PMID 20835386]. The glucosylation of benzoate is catalyzed by two glucosyltransferases, SAD10 (UGT74H5) and UGT74H6 which are capable to glucosylate both anthranilate and benzoate. SAD10 appears to be included in the avenacin biosynthetic gene cluster but UGT74H6, although catalyzing the same reaction, albeit with lower efficiency, may have other or additional biochemical functions in Avena [PMID 23258535]. Co-expression of three SAD gens, i.e. SAD9 (anthranilate N-methyltransferase), SAD10 (N-methylanthranilate glucosyltransferase) and SAD7 (des-acyl avenacin A acyltransferase) demonstrated that those SAD genes are involved in consecutive steps of the acylation of avenacin and that a loss of any of them resulted in enhanced disease susceptibility of the respective mutant [PMID 23532069].

Reaction steps:
1. benzoate + UDP-α-D-glucose => benzoyl-β-D-glucopyranose + UDP (EC 2.4.1; RXN-11660)
   enzyme: benzoate glucosyltransferase, encoded by UGT74F2 (AT2G43820); evidence: PMID 12475971, 18385129, 18248508. Note: UGT74F2 is a glucosyltransferase that acts on benzoate and salicylate [PMID 17085977, 11641410]. It also appears to act on anthranilate [PMID 12475971] and 4-aminobenzoate [PMID 18385129]. A closely related enzyme in Arabidopsis, UGT74F1 seems to possess many over-lapping activities, but, it appears to be expressed at a lower level, and does have some biochemical differences. For instance, while UGT74F2 can catalyze the formation of SGE and SAG in vitro, UGT74F1 only appears to promote the formation of SAG [PMID 18248508]. Transcript levels for UGT74F2 are increased in seedlings exposed to salicylate and abscisic acid, but decreased in responde to gibberellic acid [PMID 12475971]. To date, the subcellular localization and precise biological function of UGT74F2 remain unknown, but, given its ability to act upon several different substrates, it may be involved in multiple biochemical pathways in planta. There is in vivo evidence for its participation in salicylic acid modification based on the reduction of SGE and SAG observed in a ugt74f2 mutant [PMID 18248508].
   enzyme: benzoate glucosyltransferase, encoded by UGT74F1 (AT2G43840); evidence: PMID 12475971, 15352060, 18385129, 18248508. Note: UGT74F1 is a glucosyltransferase that acts on benzoate and salicylate [PMID 17085977, 11641410]. It also appears to act on anthranilate [PMID 12475971], quercetin[PMID 15352060], and 4-aminobenzoate [PMID 18385129]. A closely related enzyme in Arabidopsis, UGT74F2 seems to possess many over-lapping activities, but, it appears to be expressed at a higher level, and does have some biochemical differences. For instance, while UGT74F2 can catalyze the formation of SGE and SAG in vitro, UGT74F1 only appears to promote the formation of SAG [PMID 18248508]. There is in vivo evidence for its participation in salicylic acid modification based on the reduction of SAG observed in a ugt74f1 mutant [PMID 18248508]. To date, the subcellular localization and precise biological function of UGT74F1 remain unknown, but, given its ability to act upon several different substrates, it may be involved in multiple biochemical pathways in planta.

Genes (2): UGT74F2, UGT74F1
